Complex: Smurf1-Par6 complex
Species: Mus musculus
Database: CORUM
Description: The amount of SMURF1-PAR6 complex increases after treatment of the cells with TGF-beta. This complex is involved in epithelial-to-mesenchymal transition (EMT) process.
Functions: protein ubiquitination; cell-cell junction assembly; epithelial cell differentiation; morphogenesis of an epithelium; cytoplasm; epithelial to mesenchymal transition
Purification: anti tag coimmunoprecipitation
Reference: PMID 15761148

Subunits (2):
- Pard6a (par-6 family cell polarity regulator alpha): Partitioning defective 6 homolog alpha
- Smurf1 (SMAD specific E3 ubiquitin protein ligase 1): E3 ubiquitin-protein ligase SMURF1
